SynGO synapse annotation of Apba1
GO-CAM causal activity model. Organism: Mus musculus.
Rationale: Mint1 likely functions redundantly with Mint2 in excitatory neurons to regulate presynaptic release at excitatory synapses. Fig. 5 shows that Mint1/2 DKO mice but not single Mint1 KO mice exhibit reduced basal excitatory synaptic strength and a decrease in neurotransmitter release probability at excitatory synapses. Fig. 6 shows that release probability is normal at inhibitory synapses of Mint1/2 DKO mice. Fig. 7 shows that Mint1/2 DKO mice have reduced mEPSC frequency.. Experimental description: Mint1/2 double KO mice were studied.
Gene products: Apba1

Annotated activities:
1. activity of Apba1 [PMID 17167098]
   part of: presynaptic modulation of chemical synaptic transmission (occurs in Schaffer collateral - CA1 synapse) [PMID 17167098]
2. activity of Apba1 [PMID 17167098]
   part of: presynaptic modulation of chemical synaptic transmission (occurs in glutamatergic synapse (part of hippocampal formation)) [PMID 17167098]